Phytoconstituents present in Panax ginseng contribute to neuroprotective activities
Decoding natural products for neuroprotection: Pathway networks and structural insights for drug development. Suman Ghosh, et al. Chin Herb Med. 2025 Oct;17(4). PMC12702451, F6

Phytoconstituents present in Panax ginseng contribute to neuroprotective activities. The figure shows the phytoconstituent ginsenosides (Rb1, Rg1, Rg3, Re, and Rd) exert anti-inflammatory, antioxidant, and anti-apoptotic effects, modulate signaling pathways, inhibit amyloid-β deposition, regulate nerve growth factors, and promote neurogenesis, thereby supporting neuroprotection in neurodegenerative disorders
